Scheme of the biosynthetic pathway of eumelanins and pheomelanins
A comprehensive review on tyrosinase inhibitors. Samaneh Zolghadri, et al. J Enzyme Inhib Med Chem. 2019;34(1):279-309. PMC6327992, F1

Scheme of the biosynthetic pathway of eumelanins and pheomelanins. The activities of tyrosinase are indicated in the scheme. Moreover, the enzyme can oxidize DHICA to its o-quinone directly, or it can oxidize DHICA and DHI indirectly via the formation of o-dopaquinone. TRP2 (dopachrome tautomerase) or Cu2+ can participate in the evolution of dopachrome to DHICA. The oxidation of DHICA can be catalyzed by TRP1, (DHICA oxidase), tyrosinase or Cu2+. When glutathione or L-cysteine attack o-dopaquinone, glutathione-dopa or cysteinyl-dopa adducts are formed and these later evolve to pheomelanins .
